One lipid class (a kind of Hydroxy saturated fatty acids), from SwissLipids.
SMILES: CC(O)CC(=O)C([O-])=O

Together, these records describe 4-hydroxy-2-oxopentanoate.